Olfr914 (MGI:MGI:3030748)
Organism: Mus musculus
Type: Gene Ontology causal activity model

Annotated activities:
- Or8b50 acts causally upstream of or within G protein-coupled receptor signaling pathway [sequence alignment: PMID 14611657]
- Or8b50 acts causally upstream of or within sensory perception of smell [sequence alignment: PMID 14611657]
- Or8b50 has olfactory receptor activity [sequence alignment: PMID 14611657]
Other statements:
- Or8b50 (located in membrane) [sequence alignment: PMID 14611657]